Pathway: GDP-alpha-D-mannose biosynthesis
Organism: Echinococcus multilocularis (Fox tapeworm)

Class: Nucleotide-sugar biosynthesis

Sub-pathway: alpha-D-mannose 1-phosphate from D-fructose 6-phosphate
Step 1 of 2: Probable mannose-6-phosphate isomerase, gene PMIH, UniProt Q9GP38, EC 5.3.1.8
  D-mannose 6-phosphate = D-fructose 6-phosphate [RHEA:12356]
  Cofactors: Zn(2+)
  Location: Cytoplasm
  Function: Involved in the synthesis of the GDP-mannose and dolichol-phosphate-mannose required for a number of critical mannosyl transfer reactions.
